Ortholog: tripartite motif-containing protein 41
KEGG ortholog K12017
Symbol: TRIM41
EC: 2.3.2.27

[Functional classification]
* KEGG Orthology (KO) > Brite Hierarchies > Protein families: genetic information processing > Ubiquitin system
* Enzymes > 2. Transferases > 2.3  Acyltransferases > 2.3.2  Aminoacyltransferases > 2.3.2.27  RING-type E3 ubiquitin transferase
* Ubiquitin system > Ubiquitin ligases (E3) > Single Ring-finger type E3 > TRIM/RBCC proteins

[Genes in model organisms]
* Homo sapiens (human): TRIM41
* Mus musculus (house mouse): Trim41
* Rattus norvegicus (rat): Trim41

[References]
* Chen D et al. Amplitude control of protein kinase C by RINCK, a novel E3 ubiquitin ligase. J Biol Chem 282:33776-87 (2007) doi:10.1074/jbc.M703320200
